Reaction catalysed:
- C30 botryococcene + 2 S-adenosyl-L-methionine = 3,20-dimethyl-1,2,21,22-tetradehydro-2,3,20,21-tetrahydrobotryococcene + 2 S-adenosyl-L-homocysteine + 2 H(+)
Rhea reactions: C30 botryococcene + 2 S-adenosyl-L-methionine = 3,20-dimethyl-1,2,21,22-tetradehydro-2,3,20,21-tetrahydrobotryococcene + 2 S-adenosyl-L-homocysteine + 2 H(+) (RHEA:34655)

Swiss-Prot proteins (1 in 1 organisms):
- Botryococcus braunii (Green alga): TMT-3 (H2E7T7)

This is EC 2.1.1.263, botryococcene C-methyltransferase.
Class: Transferases (EC 2.-.-.-) > Transferring one-carbon groups (EC 2.1.-.-) > Methyltransferases (EC 2.1.1.-)
Comments:
- Isolated from the green alga Botryococcus braunii BOT22.
- Shows a very weak activity with squalene.
